Pathway figure: UVB acts at both the switch and the switched pathway to trigger UV-induced apoptosis
Paper: Bcl-2 is the target of a UV-inducible apoptosis switch and a node for UV signaling. Dejan Knezevic, et al. Proc Natl Acad Sci U S A. 2007 Jul 3;104(27):11286-11291. PMC2040891, F5
Possible Homo sapiens genes, matched automatically to the figure's text: BAX, MDM2, E2F1

Caption: UVB acts at both the switch and the switched pathway to trigger UV-induced apoptosis. DNA photoproducts trigger phosphorylation of P53 and Mdm2, thereby reducing P53 degradation. In many systems, the elevated P53 triggers apoptosis by transcriptionally activating Bax, Bak, Puma, PIGs, and Noxa, as well as acting directly at mitochondria. For UVB-induced apoptosis, however, a larger signal proceeds through a pathway in which UV-induced P53 inactivates E2f1, as described in the text. Graded doses of UV cause the P53–E2f1 regulatory apparatus to transition from a fully OFF p53−/−-like state to a fully ON E2f1−/−-like state. The apoptosis-inhibitory activity of E2f1 acts through Bcl-2, which suppresses the information flow in a direct pathway that is triggered by UV even when the P53–E2f1 regulatory apparatus is removed. P53 disinhibits this pathway. Two secondary signaling pathways (dotted lines) are appreciable when basal Bcl-2 is low, as described in the text.
